Reaction: H2O + NADP+ + N2-(D-1,3-Dicarboxypropyl)-L-arginine <-> H+ + L-Arginine + NADPH + 2-Oxoglutarate (SABIO-RK)
Pathways: Arginine and proline metabolism; Metabolic pathways
KEGG Reaction: R00563